# (2-Butylbenzofuran-3-yl)(4-hydroxy-3,5-diiodophenyl)ketone
KEGG compound C15143

[Properties]
- Formula: C19H16I2O3
- Exact mass: 545.9189
- Mol weight: 546.1375

[Cross-references]
- CAS: 1951-26-4
- PubChem: 17396140
- ChEBI: 79661
- NIKKAJI: J199.772F
